HSPA9: innate immunity interactions
Curated in InnateDB. Organism: Homo sapiens.

ADRB2 interacts with HSPA9 (physical association). coimmunoprecipitation, epithelial cell, embryonic kidney cell line, PMID 23798571; affinity chromatography technology, PMID 23798571
Complex of 17 interactors (physical association). anti tag coimmunoprecipitation, epithelial cell, embryonic kidney cell line, PMID 21827211
Complex of 7 interactors (physical association). anti bait coimmunoprecipitation, epithelial cell, cervical cancer cell line, PMID 27607350
HSPA9 interacts with Cdkn2a (physical association). coimmunoprecipitation, epithelial cell, osteosarcoma cell line, PMID 19049976
HSPA9 interacts with TPT1 (physical association). anti bait coimmunoprecipitation, epithelial cell, cervical cancer cell line, PMID 27607350
Ubiquitination reaction involving HSPA9 and UBB (ubiquitination reaction). ubiquitinase assay, T cell, T-lymphocyte cell line, PMID 24816145